Candidate Homo sapiens genes, from OCR of the figure and alias matching: ATM, C6, C5, MAL

Caption: Metabolic implication of leaf mitochondria during water stress. The scheme figures the main metabolic fluxes occurring in a typical C3 leaf cell in optimal well-watered conditions, and under water stress. The thickness of the lines corresponds to the estimated importance of the fluxes. Diffusion is indicated with dotted lines, and metabolic shuttles with dashed blue lines. Restriction of carbon dioxide diffusion by closure of stomata and specific inhibition of plastid ATPase under water deficit are indicated by arrows in red circles. TN, Plastidial ATP/ADP antiporter; Mal//OAA, malate oxaloacetate shuttle; DHAP//PGA, dihydroxyacetone phosphate 3-phosphoglycerate shuttle; Glu//Pro, glutamate/proline shuttle; Gln//Glu, glutamine/glutamate shuttle; Orn//Citrn, ornithine/citrulline shuttle; PGA, 3-phosphoglycerate; TP, triose phosphate; Pyr, pyruvate; Ac-CoA, acetyl-coenezyme A; BBC, Benson–Bassham–Calvin cycle; TCA, tricarboxylic acid cycle; RubP, ribulose 1,5 bis-phosphate; Rubisco, ribulose 1,5 bis-phosphate carboxylase oxygenase; pdc, pyruvate decarboxylase complex; gdc, glycine decarboxylase complex; GS-GOGAT, glutamine synthetase–glutamate oxoglutarate aminotransferase; Cyt pathway, phosphorylating electron transfer pathway; Alt pathway, non-phosphorylating electron transfer pathway.
Paper: The crucial role of plant mitochondria in orchestrating drought tolerance. Owen K. Atkin, et al. Ann Bot. 2009 Feb;103(4):581-597. PMC2707344, Fig. 4
Pathway figure: Metabolic implication of leaf mitochondria during water stress
